MNXR167629: reaction in the MetaNetX namespace

Reaction: (3R)-hydroxy-(8Z,11Z,14Z,17Z)-eicosatetraenoyl-CoA + NADP(+) = 3-oxo-(8Z,11Z,14Z,17Z)-eicosatetraenoyl-CoA + H(+) + NADPH
Mass and charge balanced.
Compounds:
- (3R)-hydroxy-(8Z,11Z,14Z,17Z)-eicosatetraenoyl-CoA (MNXM145828; chebi:76457), C41H62N7O18P3S, charge -4, SMILES CC/C=C\C/C=C\C/C=C\C/C=C\CCCC[C@@H](O)CC(=O)SCCNC(=O)CCNC(=O)[C@H](O)C(C)(C)COP(=O)([O-])OP(=O)([O-])OC[C@H]1O[C@@H](N2C=NC3=C2N=CN=C3N)[C@H](O)[C@@H]1OP(=O)([O-])[O-]
- NADP(+) (MNXM5; chebi:58349), C21H25N7O17P3, charge -3, SMILES NC(=O)C1=CC=C[N+]([C@@H]2O[C@H](COP(=O)([O-])OP(=O)([O-])OC[C@H]3O[C@@H](N4C=NC5=C4N=CN=C5N)[C@H](OP(=O)([O-])[O-])[C@@H]3O)[C@@H](O)[C@H]2O)=C1
- 3-oxo-(8Z,11Z,14Z,17Z)-eicosatetraenoyl-CoA (MNXM164249; chebi:71491), C41H60N7O18P3S, charge -4, SMILES CC/C=C\C/C=C\C/C=C\C/C=C\CCCCC(=O)CC(=O)SCCNC(=O)CCNC(=O)[C@H](O)C(C)(C)COP(=O)([O-])OP(=O)([O-])OC[C@H]1O[C@@H](N2C=NC3=C2N=CN=C3N)[C@H](O)[C@@H]1OP(=O)([O-])[O-]
- H(+) (MNXM1; mnx:PROTON), H, charge 1, SMILES [H+]
- NADPH (MNXM738702; chebi:57783), C21H26N7O17P3, charge -4, SMILES NC(=O)C1=CN([C@@H]2O[C@H](COP(=O)([O-])OP(=O)([O-])OC[C@H]3O[C@@H](N4C=NC5=C4N=CN=C5N)[C@H](OP(=O)([O-])[O-])[C@@H]3O)[C@@H](O)[C@H]2O)C=CC1

The same reaction in each source database:
- Rhea 39447: 3-oxo-(8Z,11Z,14Z,17Z)-eicosatetraenoyl-CoA + NADPH + H(+) = (3R)-hydroxy-(8Z,11Z,14Z,17Z)-eicosatetraenoyl-CoA + NADP(+)
